Different carbohydrate metabolic pathways in HZ11 cells
Genome Analysis of a Polysaccharide-Degrading Bacterium Microbulbifer sp. HZ11 and Degradation of Alginate. Xiao Liu, et al. Mar Drugs. 2024 Dec;22(12). PMC11678492, F9

Different carbohydrate metabolic pathways in HZ11 cells. The compounds marked in the red box are the metabolizable carbon sources of HZ11. The numbers in the green box are the EC numbers of the enzymes
